Pathway figure: Supplementation of Rumen-Protected Glucose Increased the Risk of Disturbance of Hepatic Metabolism in Early Postpartum Holstein Cows
Paper: Supplementation of Rumen-Protected Glucose Increased the Risk of Disturbance of Hepatic Metabolism in Early Postpartum Holstein Cows. ZhiYuan Ma, et al. Antioxidants (Basel). 2022 Mar;11(3):469. PMC8944473, F3

Caption: Hepatic metabolism pathway of glucose, citric acid cycle and fatty acid metabolism as influenced by rumen-protected protein (RPG) supplementation. (A) Glycolysis/glycogenesis. (B) Citrate cycle. (C) β-oxidation of fatty acid. The red arrows show the rate-limiting steps in each metabolic pathway. For each protein code, the gray color indicates no detection, green indicates no effect caused by RPG supplementation, and purple indicates a decrease in the RPG treatment group.
